A KEGG ortholog group

## Functional classification
  KEGG Orthology (KO) > Brite Hierarchies > Protein families: genetic information processing > Chromosome and associated proteins
  Chromosome and associated proteins > Eukaryotic type > Nucleosome assembly factors > Histone chaperones > Other Histone chaperones and regulators

Name of this ortholog: nuclear autoantigenic sperm protein
KEGG ortholog K11291
Symbol: NASP

## Genes in model organisms
  Homo sapiens (human): NASP
  Mus musculus (house mouse): Nasp
  Caenorhabditis elegans (nematode): nasp-1, nasp-2
  Rattus norvegicus (rat): Nasp
  Danio rerio (zebrafish): nasp

## References
  Richardson RT et al. Nuclear autoantigenic sperm protein (NASP), a linker histone chaperone that is required for cell proliferation. J Biol Chem 281:21526-34 (2006) doi:10.1074/jbc.M603816200
